Pathway figure: Interconnected Mechanisms Linking Diabetes Mellitus Type 2 and Alzheimer’s Disease
Paper: Connecting the Dots: Neurobiological Interplay Between Type 2 Diabetes and Alzheimer’s Disease. Analía Foncea-Bitrán, et al. Int J Mol Sci. 2026 Apr;27(7). PMC13073904, F3

Caption: Interconnected Mechanisms Linking Diabetes Mellitus Type 2 and Alzheimer’s Disease. The figure illustrates the interconnected mechanisms that establish a link between DM2 and AD. It focuses on shared elements such as insulin resistance, chronic inflammation, and common brain proteins. The impact of insulin on cognitive processes, Aβ peptide levels, and tau protein hyperphosphorylation is highlighted. Additionally, it shows mechanisms like neuroinflammation, Aβ accumulation, and tau phosphorylation, emphasizing blood biomarkers for AD diagnosis. In the amyloidogenic pathway, amyloid precursor protein is first cleaved by β-secretase and subsequently cleaved by γ-secretase to generate Aβ peptides. The accumulation and aggregation of Aβ peptides results in neurotoxic amyloid plaques. This figure provides a visually comprehensive overview of the complex interplay between DM2 and AD, unraveling the interconnected mechanisms that contribute to their shared pathophysiology and mutual promotion of cognitive dysfunction. Created in BioRender. Gomez, G. (2026) https://BioRender.com/19y3vbh
